beta-D-Fructose 1,6-bisphosphate (cpd19036) in ModelSEED biochemistry

formula C6H10O12P2, charge -4, mass 340.0; SMILES O=P([O-])([O-])OC[C@H]1O[C@](O)(COP(=O)([O-])[O-])[C@@H](O)[C@@H]1O; InChIKey RNBGYGVWRKECFJ-ARQDHWQXSA-J

Synonyms: 1,6-di-O-phosphonato-beta-D-fructofuranose; D-Fructose 1,6-bis(dihydrogenphosphate); D-fructos 1,6-bisphosphate; D-fructose-1,6-bisphosphate; D-fructose-1,6-diphosphate; FBP; Fructose_1,6-bisphosphate; beta-D-fructofuranose 1,6-bisphosphate

KEGG C05378; MetaCyc FRUCTOSE-16-DIPHOSPHATE; ChEBI 32966; BiGG fdp

Formed in:
- CTP + beta-D-Fructose 6-phosphate <=> H+ + CDP + beta-D-Fructose 1,6-bisphosphate (rxn15063, EC 2.7.1.11)
- UTP + beta-D-Fructose 6-phosphate <=> UDP + H+ + beta-D-Fructose 1,6-bisphosphate (rxn15065, EC 2.7.1.11)
- ITP + beta-D-Fructose 6-phosphate <=> H+ + IDP + beta-D-Fructose 1,6-bisphosphate (rxn15066, EC 2.7.1.11)
- PPi + beta-D-Fructose 6-phosphate <=> Phosphate + H+ + beta-D-Fructose 1,6-bisphosphate (rxn15298, EC 2.7.1.90)
- ATP + beta-D-Fructose 6-phosphate <=> ADP + H+ + beta-D-Fructose 1,6-bisphosphate (rxn15493, EC 2.7.1.11)
- ADP + beta-D-Fructose 6-phosphate <=> AMP + H+ + beta-D-Fructose 1,6-bisphosphate (rxn15952, EC 2.7.1.146)
- 3-Phosphoglycerate => beta-D-Fructose 1,6-bisphosphate (rxn15966)
- 4-hydroxy-5-methyl-3-2H-furanone => beta-D-Fructose 1,6-bisphosphate (rxn25671)
- 2-Biphenylol => beta-D-Fructose 1,6-bisphosphate (rxn31055)
- beta-D-Fructose 1,6-bisphosphate [inside] <=> beta-D-Fructose 1,6-bisphosphate [outside] (rxn31562)
- PPi + D-fructose-6-phosphate <=> Phosphate + H+ + beta-D-Fructose 1,6-bisphosphate (rxn32338, EC 2.7.1.90)
- ATP + D-fructose-1-phosphate <=> ADP + H+ + beta-D-Fructose 1,6-bisphosphate (rxn33698, EC 2.7.1.56)
- ATP + D-fructose-6-phosphate <=> ADP + H+ + beta-D-Fructose 1,6-bisphosphate (rxn33754, EC 2.7.1.11)
Consumed in:
- beta-D-Fructose 1,6-bisphosphate <=> Glycerone-phosphate + Glyceraldehyde3-phosphate (rxn15116, EC 4.1.2.13)
- H2O + beta-D-Fructose 1,6-bisphosphate <=> Phosphate + beta-D-Fructose 6-phosphate (rxn15494, EC 3.1.3.11)
- 2-Oxopropanal + beta-D-Fructose 1,6-bisphosphate <=> Glyceraldehyde3-phosphate + 6-deoxy-5-ketofructose 1-phosphate (rxn20827, EC 2.2.1.-)
- beta-D-Fructose 1,6-bisphosphate + PC00061 <=> CPLX-128 (rxn28127)
- 4 H+ + beta-D-Fructose 1,6-bisphosphate <=> HBP (rxn28903)
- H2O + beta-D-Fructose 1,6-bisphosphate => Phosphate + D-fructose-6-phosphate (rxn33589, EC 3.1.3.11)
- beta-D-Fructose 1,6-bisphosphate => Phosphate + 1-deoxy-2,3-hexodiulose-6-phosphate (rxn41693)